MNXR205473: reaction in the MetaNetX namespace

Reaction: 12 acetyl-CoA (MNXM1104266) + No description (MNXM1581084) + No description (MNXM1581093) + 7 H2O2 (MNXM732620) = all-cis-12,15,18,21-tetracosatetraenoyl-CoA (MNXM1560356) + No description (MNXM1581081) + No description (MNXM1581085) + No description (MNXM1581092) + 7 O2 (MNXM735438)
Not balanced or not checked.
Compounds:
- acetyl-CoA (MNXM1104266; chebi:57288), C23H34N7O17P3S, charge -4, SMILES CC(=O)SCCNC(=O)CCNC(=O)[C@H](O)C(C)(C)COP(=O)([O-])OP(=O)([O-])OC[C@H]1O[C@@H](N2C=NC3=C2N=CN=C3N)[C@H](O)[C@@H]1OP(=O)([O-])[O-]
- No description (MNXM1581084; vmhM:1h)
- No description (MNXM1581093; vmhM:1nadh)
- H2O2 (MNXM732620; chebi:16240), H2O2, charge 0, SMILES [H]OO[H]
- all-cis-12,15,18,21-tetracosatetraenoyl-CoA (MNXM1560356; vmhM:CE4855), C45H70N7O17P3S, charge -4, SMILES CCC=CCC=CCC=CCC=CCCCCCCCCCCC(=O)SCCN=C([O-])CCN=C([O-])C(O)C(C)(C)COP(=O)(O)OP(=O)(O)OCC1OC(N2C=NC3=C(N)N=CN=C32)C(O)C1OP(=O)([O-])[O-]
- No description (MNXM1581081; vmhM:1coa)
- No description (MNXM1581085; vmhM:1h2o)
- No description (MNXM1581092; vmhM:1nad)
- O2 (MNXM735438; chebi:15379), O2, charge 0, SMILES O=O

The same reaction in each source database:
- VMH HMR_3053: 1nad + 1coa + 7 O2 + 1h2o + all-cis-12,15,18,21-tetracosatetraenoyl-CoA => 1h + 1nadh + 12 Acetyl-CoA + 7 Hydrogen peroxide
